The syn-addition pathway in intramolecular 1,4-bromoetherification of achiral enynes
PMC6028003
